One subsystem of model_cgr1_July2018 (BioModels MODEL2408030004), a genome-scale metabolic model of an unnamed organism: 209 reactions and 107 genes (part 2 of 2).

reaction | equation | compartment | EC | gene rule | PMID
D-mannose transport via PEP:Pyr PTS | D-Mannose [extracellular space] + Phosphoenolpyruvate [cytosol] => D-Mannose 6-phosphate [cytosol] + Pyruvate [cytosol] | several | - | AKG07_06900 and AKG07_06915 and AKG07_06920 | -
D mannose transport in via proton symport | H+ [extracellular space] + D-Mannose [extracellular space] => H+ [cytosol] + D-Mannose [cytosol] | several | - | - | -
Melibiose transport in via symport | H+ [extracellular space] + Melibiose [extracellular space] => H+ [cytosol] + Melibiose [cytosol] | several | - | - | -
MELTt2 | H+ [extracellular space] + Melibiitol [extracellular space] => H+ [cytosol] + Melibiitol [cytosol] | several | - | - | -
MEOHtr_scoel | Methanol [extracellular space] <=> Methanol [cytosol] | several | - | - | -
L-methionine transport via ABC system | ATP [cytosol] + H2O [cytosol] + L-Methionine [extracellular space] => ADP [cytosol] + H+ [cytosol] + L-Methionine [cytosol] + Phosphate [cytosol] | several | - | AKG07_07120 and AKG07_07115 and AKG07_07125 | -
Molybdate transport via ABC system | ATP [cytosol] + H2O [cytosol] + Molybdate [extracellular space] => ADP [cytosol] + H+ [cytosol] + Molybdate [cytosol] + Phosphate [cytosol] | several | 3.6.3.29 | AKG07_14730 and AKG07_14735 and AKG07_14740 | -
Nicotinic acid transport | Nicotinate [extracellular space] => Nicotinate [cytosol] | several | - | - | -
Sodium proton antiporter  HNA is 11 | H+ [extracellular space] + Sodium [cytosol] <=> H+ [cytosol] + Sodium [extracellular space] | several | - | AKG07_14825 | -
Ammonia reversible transport | Ammonium [extracellular space] <=> Ammonium [cytosol] | several | - | AKG07_04305 or AKG07_04305 | -
NMN permease | NMN [extracellular space] => NMN [cytosol] | several | - | AKG07_12295 | -
O2 transport  diffusion | O2 [extracellular space] <=> O2 [cytosol] | several | - | - | -
Octadecanoate transport via proton symport | H+ [extracellular space] + Octadecanoate (n-C18:0) [extracellular space] <=> H+ [cytosol] + Octadecanoate (n-C18:0) [cytosol] | several | - | - | -
OCTAt2r | H+ [extracellular space] + Octanoate (n-C8:0) [extracellular space] <=> H+ [cytosol] + Octanoate (n-C8:0) [cytosol] | several | - | - | -
Ornithine transport via ABC system | ATP [cytosol] + H2O [cytosol] + Ornithine [extracellular space] => ADP [cytosol] + H+ [cytosol] + Ornithine [cytosol] + Phosphate [cytosol] | several | 3.6.3.21 | - | -
Ornithine transport via diffusion | Ornithine [extracellular space] => Ornithine [cytosol] | several | - | AKG07_00590 or AKG07_11810 | -
OROTt2_2 | 2 H+ [extracellular space] + Orotate [extracellular space] => 2 H+ [cytosol] + Orotate [cytosol] | several | - | AKG07_02515 | -
Oxalate transport in via proton symport | H+ [extracellular space] + Oxalate [extracellular space] <=> H+ [cytosol] + Oxalate [cytosol] | several | - | - | -
PACALDt2r | H+ [extracellular space] + Phenylacetaldehyde [extracellular space] <=> H+ [cytosol] + Phenylacetaldehyde [cytosol] | several | - | - | -
PACt2r | H+ [extracellular space] + Phenylacetic acid [extracellular space] <=> H+ [cytosol] + Phenylacetic acid [cytosol] | several | - | - | -
PEAMNt2r | H+ [extracellular space] + Phenethylamine [extracellular space] <=> H+ [cytosol] + Phenethylamine [cytosol] | several | - | - | -
L phenylalanine reversible transport via proton symport | H+ [extracellular space] + L-Phenylalanine [extracellular space] <=> H+ [cytosol] + L-Phenylalanine [cytosol] | several | - | AKG07_12195 | -
Phosphate transport via ABC system | ATP [cytosol] + H2O [cytosol] + Phosphate [extracellular space] => ADP [cytosol] + H+ [cytosol] + 2 Phosphate [cytosol] | several | 3.6.3.27 | AKG07_07915 or (AKG07_07915 and AKG07_07910 and AKG07_07905 and AKG07_07900) | -
Phosphate reversible transport via symport | H+ [extracellular space] + Phosphate [extracellular space] <=> H+ [cytosol] + Phosphate [cytosol] | several | - | AKG07_02400 | -
Pantothenate sodium symporter | Sodium [extracellular space] + (R)-Pantothenate [extracellular space] => Sodium [cytosol] + (R)-Pantothenate [cytosol] | several | - | - | -
PPAt4 | Sodium [extracellular space] + Propionate (n-C3:0) [extracellular space] => Sodium [cytosol] + Propionate (n-C3:0) [cytosol] | several | - | - | -
Propionate transport inout via proton symport | H+ [extracellular space] + Propionate (n-C3:0) [extracellular space] <=> H+ [cytosol] + Propionate (n-C3:0) [cytosol] | several | - | - | -
L-proline transport via ABC system | ATP [cytosol] + H2O [cytosol] + L-Proline [extracellular space] => ADP [cytosol] + H+ [cytosol] + Phosphate [cytosol] + L-Proline [cytosol] | several | - | AKG07_13225 and AKG07_13220 and (AKG07_09455 or AKG07_13235) and (AKG07_13230 or AKG07_09460) | -
L proline reversible transport via proton symport | H+ [extracellular space] + L-Proline [extracellular space] <=> H+ [cytosol] + L-Proline [cytosol] | several | - | AKG07_13920 | -
Na+/Proline-L symporter | Sodium [extracellular space] + L-Proline [extracellular space] => Sodium [cytosol] + L-Proline [cytosol] | several | - | - | -
Putrescine transport via ABC system | ATP [cytosol] + H2O [cytosol] + Putrescine [extracellular space] => ADP [cytosol] + H+ [cytosol] + Phosphate [cytosol] + Putrescine [cytosol] | several | 3.6.3.31 | AKG07_07225 or AKG07_11315 or AKG07_16450 | -
Putrescine transport in via proton symport, reversible | H+ [extracellular space] + Putrescine [extracellular space] <=> H+ [cytosol] + Putrescine [cytosol] | several | - | AKG07_00590 | -
PYDAMt | Pyridoxamine [extracellular space] => Pyridoxamine [cytosol] | several | - | - | -
PYDXNt | Pyridoxine [extracellular space] => Pyridoxine [cytosol] | several | - | - | -
PYDXt | Pyridoxal [extracellular space] => Pyridoxal [cytosol] | several | - | - | -
Raffinose transport in via proton symport | H+ [extracellular space] + Raffinose [extracellular space] => H+ [cytosol] + Raffinose [cytosol] | several | - | - | -
D-ribose transport via ABC system | ATP [cytosol] + H2O [cytosol] + D-Ribose [extracellular space] => ADP [cytosol] + H+ [cytosol] + Phosphate [cytosol] + D-Ribose [cytosol] | several | 3.6.3.17 | - | -
L-rhamnose transport (ATP-dependent) | ATP [cytosol] + H2O [cytosol] + L-Rhamnose [extracellular space] => ADP [cytosol] + H+ [cytosol] + Phosphate [cytosol] + L-Rhamnose [cytosol] | several | - | AKG07_15785 and AKG07_15780 and AKG07_15790 and AKG07_15775 | -
Salicin transport via PEP:Pyr PTS | Phosphoenolpyruvate [cytosol] + Salicin [extracellular space] => Pyruvate [cytosol] + Salicin 6-phosphate [cytosol] | several | - | AKG07_06900 and AKG07_06915 and AKG07_06920 | -
SBTabc | ATP [cytosol] + H2O [cytosol] + D-Sorbitol [extracellular space] => ADP [cytosol] + H+ [cytosol] + Phosphate [cytosol] + D-Sorbitol [cytosol] | several | - | - | -
L serine reversible transport via proton symport | H+ [extracellular space] + L-Serine [extracellular space] => H+ [cytosol] + L-Serine [cytosol] | several | - | AKG07_12195 | -
SKMt2 | H+ [extracellular space] + Shikimate [extracellular space] <=> H+ [cytosol] + Shikimate [cytosol] | several | - | (AKG07_15610 or AKG07_00295 or AKG07_00135) or AKG07_15610 | -
Sulfate transport in via proton symport | H+ [extracellular space] + Sulfate [extracellular space] => H+ [cytosol] + Sulfate [cytosol] | several | - | AKG07_13820 or AKG07_14360 | -
Sucrose transport in via proton symport | H+ [extracellular space] + Sucrose [extracellular space] <=> H+ [cytosol] + Sucrose [cytosol] | several | - | - | -
Sulfate transport via ABC system | ATP [cytosol] + H2O [cytosol] + Sulfate [extracellular space] => ADP [cytosol] + H+ [cytosol] + Phosphate [cytosol] + Sulfate [cytosol] | several | 3.6.3.25 | AKG07_01980 or (AKG07_14730 and AKG07_14735 and AKG07_14740) | -
Thymidine transport in via proton symport | H+ [extracellular space] + Thymidine [extracellular space] <=> H+ [cytosol] + Thymidine [cytosol] | several | - | - | -
Thymine reversible transport via proton antiport | H+ [extracellular space] + Thymine [cytosol] <=> H+ [cytosol] + Thymine [extracellular space] | several | - | - | -
L tryptophan reversible transport via proton symport | H+ [extracellular space] + L-Tryptophan [extracellular space] <=> H+ [cytosol] + L-Tryptophan [cytosol] | several | - | AKG07_12195 | -
Thiosulfate transport via ABC system | ATP [cytosol] + H2O [cytosol] + Thiosulfate [extracellular space] => ADP [cytosol] + H+ [cytosol] + Phosphate [cytosol] + Thiosulfate [cytosol] | several | 3.6.3.25 | AKG07_13220 | -
Tetradecanoate transport via proton symport | H+ [extracellular space] + Tetradecanoate (n-C14:0) [extracellular space] <=> H+ [cytosol] + Tetradecanoate (n-C14:0) [cytosol] | several | - | - | -
L tyrosine reversible transport via proton symport | H+ [extracellular space] + L-Tyrosine [extracellular space] <=> H+ [cytosol] + L-Tyrosine [cytosol] | several | - | AKG07_12195 | -
Uracil transport in via proton symport | H+ [extracellular space] + Uracil [extracellular space] => H+ [cytosol] + Uracil [cytosol] | several | - | AKG07_14945 | -
Urea transport via facilitate diffusion | Urea [extracellular space] <=> Urea [cytosol] | several | - | AKG07_03095 | -
Uridine transport in via proton symport | H+ [extracellular space] + Uridine [extracellular space] <=> H+ [cytosol] + Uridine [cytosol] | several | - | - | -
L-valine transport via ABC system | ATP [cytosol] + H2O [cytosol] + L-Valine [extracellular space] => ADP [cytosol] + H+ [cytosol] + Phosphate [cytosol] + L-Valine [cytosol] | several | - | - | -
VANK | H+ [extracellular space] + vanillate [extracellular space] <=> H+ [cytosol] + vanillate [cytosol] | several | - | - | -
Xanthine transport in via proton symport | H+ [extracellular space] + Xanthine [extracellular space] => H+ [cytosol] + Xanthine [cytosol] | several | - | - | -
Xanthosine transport in via proton symport | H+ [extracellular space] + Xanthosine [extracellular space] <=> H+ [cytosol] + Xanthosine [cytosol] | several | - | - | -
D-xylose transport via ABC system | ATP [cytosol] + H2O [cytosol] + D-Xylose [extracellular space] => ADP [cytosol] + H+ [cytosol] + Phosphate [cytosol] + D-Xylose [cytosol] | several | - | - | -
XYLTabc | ATP [cytosol] + H2O [cytosol] + Xylitol [extracellular space] => ADP [cytosol] + H+ [cytosol] + Phosphate [cytosol] + Xylitol [cytosol] | several | - | - | -
L-arginine transport via ABC system | L-Arginine [extracellular space] + ATP [cytosol] + H2O [cytosol] => ADP [cytosol] + L-Arginine [cytosol] + H+ [cytosol] + Phosphate [cytosol] | several | 3.6.3.21 | AKG07_14980 or AKG07_16445 | -
ARGAGMt7 | Agmatine [cytosol] + L-Arginine [extracellular space] <=> Agmatine [extracellular space] + L-Arginine [cytosol] | several | - | - | -
ARGt3 | L-Arginine [cytosol] + H+ [extracellular space] => L-Arginine [extracellular space] + H+ [cytosol] | several | - | AKG07_08290 | -
ARGtiDF | L-Arginine [extracellular space] <=> L-Arginine [cytosol] | several | - | AKG07_00590 or AKG07_11810 | -
Lysine/Cadaverine antiporter | 1,5-Diaminopentane [cytosol] + H+ [extracellular space] + L-Lysine [extracellular space] => 1,5-Diaminopentane [extracellular space] + H+ [cytosol] + L-Lysine [cytosol] | several | - | - | -
L lysine transport out via proton antiport reversible | H+ [extracellular space] + L-Lysine [cytosol] => H+ [cytosol] + L-Lysine [extracellular space] | several | - | AKG07_08290 | -
L-lysine transport via ABC system | ATP [cytosol] + H2O [cytosol] + L-Lysine [extracellular space] => ADP [cytosol] + H+ [cytosol] + L-Lysine [cytosol] + Phosphate [cytosol] | several | 3.6.3.21 | - | -
LYStiDF | L-Lysine [extracellular space] => L-Lysine [cytosol] | several | - | AKG07_00590 or AKG07_11810 | -
Citrate transport out via proton antiport | Citrate [cytosol] + H+ [extracellular space] => Citrate [extracellular space] + H+ [cytosol] | several | - | - | -
Citrate transport via succinate antiport | Citrate [extracellular space] + Succinate [cytosol] => Citrate [cytosol] + Succinate [extracellular space] | several | - | - | -
Succinate transport via proton symport | H+ [extracellular space] + Succinate [extracellular space] <=> H+ [cytosol] + Succinate [cytosol] | several | - | AKG07_02515 | -
CU1abc | ATP [cytosol] + Cu+ [cytosol] + H2O [cytosol] => ADP [cytosol] + Cu+ [extracellular space] + H+ [cytosol] + Phosphate [cytosol] | several | - | AKG07_14100 | -
CUt3_scoel | Cu+ [extracellular space] + H+ [cytosol] => Cu+ [cytosol] + H+ [extracellular space] | several | - | - | -
Copper transport via ABC system | ATP [cytosol] + Cu2+ [extracellular space] + H2O [cytosol] => ADP [cytosol] + Cu2+ [cytosol] + H+ [cytosol] + Phosphate [cytosol] | several | 3.6.3.4 | AKG07_14100 | -
Copper export via ATPase | ATP [cytosol] + Cu2+ [cytosol] + H2O [cytosol] => ADP [cytosol] + Cu2+ [extracellular space] + H+ [cytosol] + Phosphate [cytosol] | several | 3.6.3, 3.6.3.4 | - | -
L-cysteine transport via ABC system | ATP [cytosol] + L-Cysteine [extracellular space] + H2O [cytosol] => ADP [cytosol] + L-Cysteine [cytosol] + H+ [cytosol] + Phosphate [cytosol] | several | 3.6.3.21 | AKG07_10005 | -
CYSabc2 | ATP [cytosol] + L-Cysteine [cytosol] + H2O [cytosol] => ADP [cytosol] + L-Cysteine [extracellular space] + H+ [cytosol] + Phosphate [cytosol] | several | - | AKG07_10005 | -
CYSt | L-Cysteine [cytosol] => L-Cysteine [extracellular space] | several | - | - | -
FE2t2 | Fe2+ [extracellular space] + H+ [extracellular space] => Fe2+ [cytosol] + H+ [cytosol] | several | - | - | -
FE2t3 | Fe2+ [cytosol] + H+ [extracellular space] => Fe2+ [extracellular space] + H+ [cytosol] | several | - | AKG07_14270 or AKG07_06775 or AKG07_11585 | -
Potassium ABC transporter | ATP [cytosol] + H2O [cytosol] + Potassium [extracellular space] => ADP [cytosol] + H+ [cytosol] + Potassium [cytosol] + Phosphate [cytosol] | several | 3.6.3.10, 3.6.3.12 | (AKG07_14600 and AKG07_14605 and AKG07_14610) or (AKG07_14605 and AKG07_14600 and AKG07_14610) | -
Potassium transport out via proton antiport | H+ [extracellular space] + Potassium [cytosol] => H+ [cytosol] + Potassium [extracellular space] | several | - | - | -
Potassium reversible transport  via proton symport | H+ [extracellular space] + Potassium [extracellular space] => H+ [cytosol] + Potassium [cytosol] | several | - | - | -
L lactate reversible transport via proton symport | H+ [extracellular space] + L-Lactate [extracellular space] <=> H+ [cytosol] + L-Lactate [cytosol] | several | - | AKG07_03860 | -
L LACt3 | H+ [extracellular space] + L-Lactate [cytosol] => H+ [cytosol] + L-Lactate [extracellular space] | several | - | AKG07_01755 or AKG07_11570 or AKG07_12960 | -
L malate reversible transport via proton symport | H+ [extracellular space] + L-Malate [extracellular space] <=> H+ [cytosol] + L-Malate [cytosol] | several | - | AKG07_02515 | -
MALt3 | H+ [extracellular space] + L-Malate [cytosol] => H+ [cytosol] + L-Malate [extracellular space] | several | - | - | -
Magnesium transport via ABC system | ATP [cytosol] + H2O [cytosol] + Magnesium [extracellular space] => ADP [cytosol] + H+ [cytosol] + Magnesium [cytosol] + Phosphate [cytosol] | several | 3.6.3.2 | - | -
MG2t | Magnesium [extracellular space] <=> Magnesium [cytosol] | several | - | AKG07_11875 or AKG07_13435 | -
Magnesium transport in/out via permease (no H+) | Magnesium [cytosol] <=> Magnesium [extracellular space] | several | - | AKG07_11875 or AKG07_13435 | -
MN2t3 | H+ [extracellular space] + Mn2+ [cytosol] => H+ [cytosol] + Mn2+ [extracellular space] | several | - | AKG07_14270 or AKG07_06775 or AKG07_11585 | -
Manganese transport in via proton symport | H+ [extracellular space] + Mn2+ [extracellular space] => H+ [cytosol] + Mn2+ [cytosol] | several | - | - | -
Nitrite transport, extracellular | Nitrite [cytosol] => Nitrite [extracellular space] | several | - | - | -
Nitrite transport in via proton symport, reversible | H+ [extracellular space] + Nitrite [extracellular space] <=> H+ [cytosol] + Nitrite [cytosol] | several | - | AKG07_10125 | -
NI2t | Nickel [extracellular space] => Nickel [cytosol] | several | - | AKG07_11875 or AKG07_13435 | -
NI2t3 | H+ [extracellular space] + Nickel [cytosol] => H+ [cytosol] + Nickel [extracellular space] | several | - | AKG07_14270 or AKG07_06775 or AKG07_11585 | -
Niabc | ATP [cytosol] + H2O [cytosol] + Nickel [extracellular space] => ADP [cytosol] + H+ [cytosol] + Nickel [cytosol] + Phosphate [cytosol] | several | - | - | -
Spermidine transport via ABC system | ATP [cytosol] + H2O [cytosol] + Spermidine [extracellular space] => ADP [cytosol] + H+ [cytosol] + Phosphate [cytosol] + Spermidine [cytosol] | several | 3.6.3.31 | - | -
SPMDt3 | H+ [extracellular space] + Spermidine [cytosol] => H+ [cytosol] + Spermidine [extracellular space] | several | - | - | -
L-threonine transport via ABC system | ATP [cytosol] + H2O [cytosol] + L-Threonine [extracellular space] => ADP [cytosol] + H+ [cytosol] + Phosphate [cytosol] + L-Threonine [cytosol] | several | - | - | -
THRt2 | H+ [extracellular space] + L-Threonine [cytosol] => H+ [cytosol] + L-Threonine [extracellular space] | several | - | AKG07_09150 | -
L threonine reversible transport via proton symport | H+ [extracellular space] + L-Threonine [extracellular space] <=> H+ [cytosol] + L-Threonine [cytosol] | several | - | AKG07_09425 | -
Trehalose  transport via ABC system | ATP [cytosol] + H2O [cytosol] + Trehalose [extracellular space] => ADP [cytosol] + H+ [cytosol] + Phosphate [cytosol] + Trehalose [cytosol] | several | - | - | -
TREt2r | H+ [cytosol] + Trehalose [cytosol] => H+ [extracellular space] + Trehalose [extracellular space] | several | - | - | -
ZN2t3 | H+ [extracellular space] + Zinc [cytosol] => H+ [cytosol] + Zinc [extracellular space] | several | - | AKG07_14270 or AKG07_06775 or AKG07_11585 | -
Zinc transport via ABC system | ATP [cytosol] + H2O [cytosol] + Zinc [extracellular space] => ADP [cytosol] + H+ [cytosol] + Phosphate [cytosol] + Zinc [cytosol] | several | 3.6.3.5 | AKG07_14270 or AKG07_06775 or AKG07_11585 | -

Subsystem: Transport reactions